SARS-CoV-2-induced lung vascular disease: potential role of complement
Mechanisms of SARS-CoV-2-induced lung vascular disease: potential role of complement. Kurt R. Stenmark, et al. Pulm Circ. 2021 Apr-Jun;11(2):20458940211015799. PMC8138299, F3

Complement regulation on endothelial cells: C3, factor B (FB), and factor D (FD) are Alternative pathway proteins that are present in plasma. These proteins can be rapidly activated on susceptible surfaces. Endothelial cells express several different membrane bound complement regulatory proteins, including decay accelerating factor (CD55) and membrane cofactor protein (CD46). In addition, factor H is a soluble Alternative pathway regulator present in plasma that binds to glycosaminoglycans and sialic acid displayed on the surface of endothelial cells. These regulatory proteins inhibit complement activation at the levels of the C3 and C5 convertases. Another regulatory protein, CD59, is expressed on endothelial cells and blocks formation of C5b-9 (membrane attack complex, or MAC). C3a and C5a are soluble peptides generated during complement activation. They are rapidly inactivated by carboxypeptidases in serum. This system of regulatory proteins ordinarily protects endothelial cells from complement-mediated injury. In some diseases, however, impaired complement regulation on endothelial cells is associated with vascular injury.
